ift27 (ZFIN:ZDB-GENE-041212-9)
GO-CAM causal activity model. Organism: Danio rerio.

Annotated activities:
- ift27 acts causally upstream of or within regulation of melanosome transport [PMID 24488770]
- ift27 acts causally upstream of or within kidney development [PMID 22102889]
- ift27 acts causally upstream of or within cilium assembly [PMID 22102889]